BCAT1 (branched chain amino-acid transaminase 1, cytosolic)
Signalling relations curated in SPIKE. Organism: Homo sapiens.

- Interacts with: SMAD5 (IP) [PMID 15231748, 16189514]